Interplay of Low-Density Lipoprotein Receptors, LRPs, and Lipoproteins in Pulmonary Hypertension
Interplay of Low-Density Lipoprotein Receptors, LRPs, and Lipoproteins in Pulmonary Hypertension. Laurent Calvier, et al. JACC Basic Transl Sci. 2022 Feb;7(2):164-180. PMC8897182, F2

LDLR Regulates Oxidized LDL Level and LRP1 Preserves Vascular Homeostasis(A) Illustration outlining the publications to date on LDLR functions in pulmonary arterial hypertension (PAH). In PAH, LDLR expression is reduced, affecting the LDL homeostasis and leading to accumulation of oxidized LDL (oxLDL) in the circulation and lungs. The impaired LDLR pathway and oxLDL induce the release of proinflammatory markers by endothelial cells (ECs) and smooth muscle cells (SMCs) followed by monocyte infiltration and differentiation into macrophages as well as SMC proliferation. Altogether, this creates an inflammatory environment and vascular remodeling. (B) Illustration outlining the publications to date on LRP1 function in pulmonary artery SMCs during PAH and pathways suspected to occur in pulmonary vasculature. Under normal conditions, LRP1 dampens the transforming growth factor (TGF)-β1 pathway by direct interaction with TGF-β receptor 1 (TGFBRI) in pulmonary artery SMCs and inhibits the differentiation of lung fibroblasts to a contractile phenotype. In PAH, LRP1 expression is reduced, disturbing the TGF-β1 balance and thus promoting proinflammatory and profibrotic genes such as connective tissue growth factor (CTGF). In fibroblasts, loss of LRP1 results in acquisition of a contractile phenotype and integrin- and protease-dependent release of active transforming growth factor TGF-β1 from the extracellular matrix (ECM) stores. Pioglitazone treatment (a peroxisome proliferator-activated receptor gamma [PPARγ] agonist) in smLRP1–/– mice reverses PAH caused by LRP1 deficiency, restoring an inhibition on TGF-β1 signaling. Other pathways known in non-PAH context remain to be investigated in the pulmonary vasculature, such as LRP1 interaction with platelet-derived growth factor receptor (PDGFR), tumor necrosis factor receptor (TNFR), or bone morphogenetic protein receptor (BMPR). Abbreviations as in .

Text mining of the figure suggests these Homo sapiens genes: SMAD3, LDLR, TGFBR1, LRP1, PAH, GLA, BMPR2
Text mining of the figure suggests these Mus musculus genes: smc, Tgfbr2, Smad3, Ldlr, Tgfbr1, Lrp1, Pah, Gla, Bmpr2
